hsa-miR-510-3p
Homo sapiens, miRTarBase

Content: experimentally tested microRNA to target interactions; genes are those of the organism named

Weak evidence from HITS-CLIP, PMID 19536157 (5):
PAX6, PICALM, PPP2R5E, SPTSSA, SVOP

Weak evidence from HITS-CLIP, PMID 21572407 (1):
- MARCHF3 (membrane associated ring-CH-type finger 3)

Weak evidence from HITS-CLIP, PMID 23313552 (7):
- MOB1B (MOB kinase activator 1B)
- SLC60A1 (solute carrier family 60 member 1)
- GPKOW (G-patch domain and KOW motifs)
- COPB2 (coat protein complex I subunit beta 2)
- GABPB1 (GA binding protein transcription factor subunit beta 1)
- DHCR24 (24-dehydrocholesterol reductase)
- BTG1 (BTG anti-proliferation factor 1)

Weak evidence from HITS-CLIP, PMID 23824327 (30):
SPN A1CF CYP2U1 SYAP1 PAK4 TGFB2 CCDC149 TBCA GINS4 CCR5 SMCHD1 FAM185A FAM43B INAVA PPP1CC INO80C NR2F2 TOR1AIP2 NAA15 SLC24A4 FAM221B SH3TC2 BNC2 MCTP1 RABAC1
ZNF562 ZNF891 ARSK SPATA13 DENND2C

Weak evidence from HITS-CLIP, PMID 24906430 (1):
ARHGAP12

Weak evidence from HITS-CLIP, PMID 27418678 (3):
RUNDC3B, SETD5, UGT2B11

Weak evidence from PAR-CLIP, PMID 20371350 (11):
ARPP19 CLIP4 IGFBP5 LINS1 MAP1B NOL9 SMG1 SON SYNCRIP ZBTB21 ZNF749

Weak evidence from PAR-CLIP, PMID 21572407 (16):
- ANAPC16 (anaphase promoting complex subunit 16)
- ARK2N (arkadia (RNF111) N-terminal like PKA signaling regulator 2N)
- DSG2 (desmoglein 2)
- EXT1 (exostosin glycosyltransferase 1)
- HNRNPR (heterogeneous nuclear ribonucleoprotein R)
- KMT2D (lysine methyltransferase 2D)
- MAT2A (methionine adenosyltransferase 2A)
- MED17 (mediator complex subunit 17)
- MRPL18 (mitochondrial ribosomal protein L18)
- RAD23B (RAD23 nucleotide excision repair protein B)
- RAP1B (RAP1B, member of RAS oncogene family)
- SLAIN2 (SLAIN family member 2)
- SPATA18 (spermatogenesis associated 18)
- TRIM36 (tripartite motif containing 36)
- ZFP91 (ZFP91 zinc finger protein, atypical E3 ubiquitin ligase)
- ZNF267 (zinc finger protein 267)

Weak evidence from PAR-CLIP, PMID 22012620 (15):
- SLC25A16 (solute carrier family 25 member 16)
- ATMIN (ATM interactor)
- TRUB1 (TruB pseudouridine synthase family member 1)
- CEP97 (centrosomal protein 97)
- CCSAP (centriole, cilia and spindle associated protein)
- HSD17B12 (hydroxysteroid 17-beta dehydrogenase 12)
- CRIPTO3 (cripto, EGF-CFC family member 3)
- SENP6 (SUMO specific peptidase 6)
- EYS (EGF-like photoreceptor maintenance factor)
- KANK4 (KN motif and ankyrin repeat domains 4)
- MRPL22 (mitochondrial ribosomal protein L22)
- GHSR (growth hormone secretagogue receptor)
- MINDY2 (MINDY lysine 48 deubiquitinase 2)
- NSUN7 (NOP2/Sun RNA methyltransferase family member 7)
- EI24 (EI24 autophagy associated transmembrane protein)

Weak evidence from PAR-CLIP, PMID 22100165 (29):
BMPR1A, C2CD2, C3orf70, CSRNP3, CSTF2, DNAJC10, DSEL, ELAVL4, FNBP1, GJD3, GPR75, IL1RAP, LIN54, MCF2L2, MED14, MED21, NAP1L6P, NPNT, PCNP, PCNX1, PHF6, PRKAA2, RREB1, SCML4, SGIP1,
SRSF11, TM6SF1, TMEM106B, ZNF431

Weak evidence from PAR-CLIP, PMID 22291592 (9):
- AJAP1 (adherens junctions associated protein 1)
- DTX3L (deltex E3 ubiquitin ligase 3L)
- HRK (harakiri, BCL2 interacting protein)
- PPTC7 (protein phosphatase targeting COQ7)
- RMND5A (required for meiotic nuclear division 5 homolog A)
- SHISAL1 (shisa like 1)
- SLC23A1 (solute carrier family 23 member 1)
- SLC25A12 (solute carrier family 25 member 12)
- ZNF620 (zinc finger protein 620)

Weak evidence from PAR-CLIP, PMID 23446348 (13):
- CPEB4 (cytoplasmic polyadenylation element binding protein 4)
- PPIG (peptidylprolyl isomerase G)
- ZNF83 (zinc finger protein 83)
- NPM3 (nucleophosmin/nucleoplasmin 3)
- PSAT1 (phosphoserine aminotransferase 1)
- RAP2A (RAP2A, member of RAS oncogene family)
- DYNLT1 (dynein light chain Tctex-type 1)
- RBM33 (RNA binding motif protein 33)
- GPCPD1 (glycerophosphocholine phosphodiesterase 1)
- GRM5 (glutamate metabotropic receptor 5)
- KCNJ4 (potassium inwardly rectifying channel subfamily J member 4)
- PI4K2B (phosphatidylinositol 4-kinase type 2 beta)
- DNAAF2 (dynein axonemal assembly factor 2)

Weak evidence from PAR-CLIP, PMID 23592263 (18):
ZNF394, RPL22L1, FBXW7, ZC3HAV1L, RPS14, LATS2, ZNF610, SRPRB, TRPS1, BASP1, SLC39A9, CIAO2A, SMIM13, BTG2, BRPF1, RPS27A, SNTB1, NKAPD1

Weak evidence from PAR-CLIP, PMID 24398324 (1):
- PPP1R15B (protein phosphatase 1 regulatory subunit 15B)

Weak evidence from PAR-CLIP, PMID 26701625 (3):
UBC CIAO1 AGO2

Weak evidence from PAR-CLIP, PMID 27292025 (5):
RDH10, IL6R, C1GALT1C1, ALDOA, HOOK3
